TMPRSS2-ERG fusion to transcriptional activation
KEGG network element N00128, Homo sapiens
Type: Variant

[Definition]
TMPRSS2-ERG => (PLAU,PLAT,MMP3,MMP9,ZEB1,IL1R2)

[Steps]
1. TMPRSS2-ERG (ERG*) induces expression of (PLAU,PLAT,MMP3,MMP9,ZEB1,IL1R2).

[Variants]
2078v1 (TMPRSS2-ERG)  TMPRSS2-ERG fusion

[Genes]
ERG; ERG, ETS transcription factor (GeneID 2078)
PLAU; plasminogen activator, urokinase (GeneID 5328)
PLAT; plasminogen activator, tissue type (GeneID 5327)
MMP3; matrix metallopeptidase 3 (GeneID 4314)
MMP9; matrix metallopeptidase 9 (GeneID 4318)
ZEB1; zinc finger E-box binding homeobox 1 (GeneID 6935)
IL1R2; interleukin 1 receptor type 2 (GeneID 7850)

[Network maps]
Prostate cancer (nt06272)
Transcription (cancer) (nt06240)

[Diseases]
Prostate cancer (H00024)

[References]
Leshem O et al. TMPRSS2/ERG promotes epithelial to mesenchymal transition through the ZEB1/ZEB2 axis in a prostate cancer model. PLoS One 6:e21650 (2011) doi:10.1371/journal.pone.0021650
Yu J et al. An integrated network of androgen receptor, polycomb, and TMPRSS2-ERG gene fusions in prostate cancer progression. Cancer Cell 17:443-54 (2010) doi:10.1016/j.ccr.2010.03.018
Squire JA. TMPRSS2-ERG and PTEN loss in prostate cancer. Nat Genet 41:509-10 (2009) doi:10.1038/ng0509-509
